SEED subsystem: Polyglycerolphosphate lipoteichoic acid biosynthesis

Enzymes involved in the synthesis of glycolipid anchor and lipoteichoic acid (LTA) backbone, described in Listeria monocytogenes, and extended to other organisms using a homologous system for LTA backbone biosynthesis.

A typical Gram-positive envelope is composed of peptidoglycan, proteins, often capsular polysaccharides and secondary wall polymers, which include wall teichoic acid (WTA), a polymer covalently linked to peptidoglycan, and lipoteichoic acid (LTA), a polymer tethered by a lipid anchor to the bacterial membrane. LTAs are polymers of glycerophosphate substituted with Ala, galactose, and lipid residues. The glycerophosphate chain of LTAs is uncovalently anchored to the outer leaflet of the plasma membrane through a lipid anchor, composed of galactose bound to glycerol and substituted with fatty acids.

The structure of LTA varies among organisms. In L. monocytogenes, the polyglycerolphosphate LTA backbone is substituted with both d-alanines and α-galactosyl residues and linked to the bacterial membrane via glycolipids Gal(α1-2)Glc(α1-3)-diacylglycerol (Gal-Glc-DAG) or Gal(α1-2)Ptd-6Glc(α1-3)DAG (Gal-Ptd-6Glc-DAG), in which the glucose moiety is lipidated at position 6 with a phosphatidyl (Ptd) group.

LTA backbone biosynthesis: L. monocytogenes uses a two-enzyme system for LTA synthesis (see Illustration). LtaP acts as an LTA primase and produces GroP-glycolipids and LtaS functions as LTA synthase and generates the polyglycerolphophate backbone. The two enzymes are paralogous.
In contrast to L. monocytogenes, S. aureus apparently synthesizes LTA with a single enzyme, while members of the Bacilli possess several paralogs. The biological significance why some bacteria use a one-enzyme and other bacteria use a multienzyme system for LTA synthesis is not known.
While it is not clear why different Gram-positive bacteria use one or multiple enzymes for LTA synthesis, in general there seems to be a correlation between the number of genome-encoded LtaS-like proteins and bacterial shape. Coccoid Staphylococcus spp., Streptococcus spp. (with exception of S. pneumoniae, which does not produce a polyglycerolphosphate-type LTA and does not encode an LtaS-like protein) and Lactococcus lactis strains encode one LtaS protein; ellipsoid-shaped E. faecalis strains, rod-shaped Listeria spp. and with a few exceptions rod-shaped Lactobacillus spp. encode two proteins; and the majority of Bacillus spp., rod-shaped bacteria with a more complex developmental cycle, encode multiple LtaS-like proteins, with at least partially overlapping functions.

The multiple paralogous LtaS are organized in this SS according to the phylogenetic clade to which they belong.

Although Clostridia do not possess typical LTA backbones, there are homologs to LtaS, but they group into a distinct clade with 2 subfamilies (Types IVa and IVb).

Glycolipid anchor biosynthesis: Genes in the laf operon are responsible for glycolipid anchor biosynthesis. LafA and LafB are necessary for the production of Glc-DAG and Gal-Glc-DAG respectively. These enzymes likely use the nucleotide-activated sugars UDP-glucose and UDP-galactose as substrates. A third gene, lafC, predicted to code for an integral membrane protein with eight transmembrane helices is also part of the operon. LafC plays an accessory function in glycolipid and LTA synthesis as inactivation of LafC results in minor changes in the glycolipid profile.


Legend to Accompanying Illustration: Model for glycolipid and LTA synthesis in L. monocytogenes.

The cytoplasmic glycosyltransferases Lmo2555 (LafA, LTA anchor formation protein A; shown in blue) and Lmo2554 (LafB; shown in red) synthesize Glc-DAG and Gal-Glc-DAG, respectively, presumably using nucleotide-activated sugars UDP-Glc and UDP-Gal as substrates. Lmo2553 (LafC, shown in grey) is a membrane protein of unknown function and likely acts downstream of LafA and LafB in the glycolipid synthesis pathway. L. monocytogenes uses a two-enzyme system for the subsequent polyglycerolphosphate LTA chain formation. The LTA primase Lmo0644 (LtaP, shown in light orange) transfers the initial glycerolphosphate (black circle) derived from phosphatidylglycerol (PG) onto Gal-Glc-DAG, resulting in the production of GroP-Gal-Glc-DAG. The LTA synthase Lmo0927 (LtaS, shown in orange) then transfers additional glycerolphosphate residues onto GroP-Gal-Glc-DAG, thereby forming the polyglycerolphosphate backbone chain of LTA.

Literature:
Surface proteins of gram-positive bacteria and mechanisms of their targeting to the cell wall envelope. Navarre WW Microbiology and molecular biology reviews : MMBR 1999 Mar, PMID 10066836
Two-enzyme systems for glycolipid and polyglycerolphosphate lipoteichoic acid synthesis in Listeria monocytogenes. Webb AJ Molecular microbiology 2009 Oct, PMID 19682249
Synthesis of glycerol phosphate lipoteichoic acid in Staphylococcus aureus. Gr√ľndling A Proceedings of the National Academy of Sciences of the United States of America 2007 May 15, PMID 17483484